A mathematical model
Converted automatically from a diagram. The converter did not recognize some arrows, so a reaction below may stand for an inhibition or another kind of link.


Species
- 20-hydroxy-PGD2: symbol species_0; initial 0
- aafa2: symbol species_1; initial 0
- Cyp4a12a: symbol species_2; initial 0; GeneID 277753
- COX-1: symbol species_3; initial 0; UniProt P22437 Ptgs1
- Arachidonic acid: symbol species_4; initial 0
- 11R-HETE: symbol species_5; initial 0
- Tetranor-PGD2: symbol species_6; initial 0
- Pla2g5: symbol species_7; initial 0; GeneID 18784
- Ptgds: symbol species_8; initial 0; GeneID 19215
- 15-keto-PGE2: symbol species_9; initial 0
- AAS: symbol species_10; initial 0
- FP: symbol species_11; initial 0; UniProt P43117 Ptgfr. AKA Prostaglandin F receptor (FP) [https://en.wikipedia.org/wiki/Prostaglandin_F_receptor]
- Cyp4f18: symbol species_12; initial 0; GeneID 72054
- 11-dehydro-TXB2: symbol species_13; initial 0
- Ptgr1: symbol species_14; initial 0; GeneID 67103
- PGJ2: symbol species_15; initial 0
- PGFS: symbol species_16; initial 0; UniProt Q9DB60 Prxl2b. AKA Prxl2b
- Spontaneous: symbol species_17; initial 0
- 13,14-dihydro-
15-keto-PGE2: symbol species_18; initial 0
- TXB2: symbol species_19; initial 0
- DP1: symbol species_20; initial 0; UniProt P70263 Ptgdr. AKA Prostaglandin D2 receptor 1 (DP1) [https://en.wikipedia.org/wiki/Prostaglandin_DP1_receptor]
- c2d3a: symbol species_21; initial 0
- f76c0: symbol species_22; initial 0
- f5f4f: symbol species_23; initial 0
- Acox3: symbol species_24; initial 0; GeneID 80911
- 13,14-dihydro-
15-keto-PGF2a: symbol species_25; initial 0
- PGE2: symbol species_26; initial 0
- Tetranor-PGF2a: symbol species_27; initial 0
- PGF2a: symbol species_28; initial 0
- Ehhadh: symbol species_29; initial 0; GeneID 74147
- cb0c8: symbol species_30; initial 0
- Cyp4a12b: symbol species_31; initial 0; GeneID 13118
- PGC2: symbol species_32; initial 0
- Hpgd: symbol species_33; initial 0; GeneID 15446
- Tbxas1: symbol species_34; initial 0; GeneID 21391
- DP2: symbol species_35; initial 0; UniProt Q9Z2J6 Ptgdr2. AKA Prostaglandin D2 receptor 2 (DP2 or CRTH2) [https://en.wikipedia.org/wiki/Prostaglandin_DP2_receptor]
- Acox2: symbol species_36; initial 0; GeneID 93732
- delta-12-PGJ2: symbol species_37; initial 0
- PPAR gamma: symbol species_38; initial 0; UniProt P37238 Pparg. AKA Peroxisome proliferator-activated receptor gamma
- PGG2: symbol species_39; initial 0
- 20-hydroxy-PGE2: symbol species_40; initial 0
- PGI2: symbol species_41; initial 0
- Ptgis: symbol species_42; initial 0; GeneID 19223
- Pla2g6: symbol species_43; initial 0; GeneID 53357
- PGA2: symbol species_44; initial 0
- Acox1: symbol species_45; initial 0; GeneID 11430
- Tetranor-PGE2: symbol species_46; initial 0
- Txdh: symbol species_47; initial 0
- Pla2g4a: symbol species_48; initial 0; GeneID 18783
- 20-hydroxy-PGF2a: symbol species_49; initial 0
- PPAR delta: symbol species_50; initial 0; UniProt P35396 Ppard. AKA Peroxisome proliferator-activated receptor delta
- Ptges: symbol species_51; initial 0; GeneID 64292
- 15-keto-PGD2: symbol species_52; initial 0
- COX-1: symbol species_53; initial 0; UniProt P22437 Ptgs1
- TP: symbol species_54; initial 0; UniProt P30987 Tbxa2r. AKA thromboxane receptor (TP) also known as the prostanoid TP receptor [https://en.wikipedia.org/wiki/Thromboxane_receptor]
- Cyp4f14: symbol species_55; initial 0; GeneID 64385
- PGB2: symbol species_56; initial 0
- 15-keto-PGF2a: symbol species_57; initial 0
- Dinor-PGD2: symbol species_58; initial 0
- 6-keto-PGF1alpha: symbol species_59; initial 0
- Cyp4a10: symbol species_60; initial 0; GeneID 13117
- Akr1b3: symbol species_61; initial 0; GeneID 11677
- cb047: symbol species_62; initial 0
- 15-deoxy-delta-12-PGD2: symbol species_63; initial 0
- Ptgs1: symbol species_64; initial 0; GeneID 19224. AKA COX-1
- Acaa1a: symbol species_65; initial 0; GeneID 113868
- Dinor-PGE2: symbol species_66; initial 0
- Ptgr2: symbol species_67; initial 0; GeneID 77219
- 6-keto-PGE1: symbol species_68; initial 0
- Dinor-PGF2a: symbol species_69; initial 0
- Glycerophospholipids: symbol species_70; initial 0; CHEBI:37739
- Ptgs2: symbol species_71; initial 0; GeneID 19225. AKA COX-2
- PGH2: symbol species_72; initial 0
- cf809: symbol species_73; initial 0
- PGD2: symbol species_74; initial 0
- Pla2g4b: symbol species_75; initial 0; GeneID 211429
- IP: symbol species_76; initial 0; UniProt P43252 Ptgir. AKA Prostacyclin receptor, prostaglandin I2 receptor or just IP [https://en.wikipedia.org/wiki/Prostacyclin_receptor]
- 12S-HHTrE: symbol species_77; initial 0
- Hpgd: symbol species_78; initial 0; GeneID 15446
- TXA2: symbol species_79; initial 0
- 15(R)-HETE: symbol species_80; initial 0
- 15-deoxy-PGA2: symbol species_81; initial 0
- 13,14-dihydro-
15-keto-PGD2: symbol species_82; initial 0
- 15-deoxy-delta-12-PGJ2: symbol species_83; initial 0
- 15(S)-HETE: symbol species_84; initial 0
- AAS: symbol species_85; initial 0

Reactions
1. id17493fc8: PGE2 => Dinor-PGE2
   catalyst: f76c0
2. e2028 (biochemical reaction): PGG2 => PGH2
   catalyst: cb047
   rhea 42601
3. id9cb068ea (biochemical reaction): PGE2 => PGA2
   rhea 50537
4. ca4ec: PGF2a => FP
   PMID 26139350
5. b0079: Ptgds => PGFS
   PMID 26139350
6. idbc642d05: PGI2 => PPAR delta
   PMID 26139350
7. d64e5: 15-keto-PGE2 => PPAR gamma
   PMID 26139350
8. ce8f6 (biochemical reaction): PGJ2 => delta-12-PGJ2
   rhea 53549
9. c9007 (biochemical reaction): PGH2 => PGF2a
   catalyst: Akr1b3
   rhea 45314
10. id20f92f02 (biochemical reaction): PGD2 => 15-keto-PGD2
   catalyst: Hpgd (species_78)
11. idb5178a6: PGD2 => Dinor-PGD2
   catalyst: f76c0
12. id1fb88c8e: Dinor-PGF2a => Tetranor-PGF2a
   catalyst: f76c0
13. id6d6fe4f2: Ptges => PGFS
   PMID 26139350
14. c5e68 (biochemical reaction): Arachidonic acid => 15(S)-HETE
   catalyst: c2d3a
   PMID 18761324
15. idc61b67cd (biochemical reaction): TXA2 => TXB2
   catalyst: Spontaneous
16. dcea1 (biochemical reaction): PGH2 => PGE2
   catalyst: Ptges
   rhea 12894, PMID 26139350
17. ff048: PGD2 => DP2
   PMID 26139350
18. b37b6 (biochemical reaction): PGD2 => 15-deoxy-delta-12-PGD2
   PMID 26139350
19. idd6637579 (biochemical reaction): Glycerophospholipids => Arachidonic acid
   catalyst: cf809
20. id56e3d5ad (biochemical reaction): PGH2 => PGI2
   catalyst: Ptgis
   rhea 23581
21. e8231: PGI2 => IP
   PMID 26139350
22. idc277cf5a (biochemical reaction): delta-12-PGJ2 => 15-deoxy-delta-12-PGJ2
23. id8f4889df (biochemical reaction): PGA2 => PGC2
   rhea 50541, PMID 234423
24. id79e71df4 (biochemical reaction): PGH2 => PGD2
   catalyst: Ptgds
   rhea 10601
25. id8b4bed92 (biochemical reaction): PGI2 => 6-keto-PGF1alpha
26. ida1141b76 (biochemical reaction): PGC2 => PGB2
   rhea 50545, PMID 234423
27. iddc51d1f6 (biochemical reaction): PGF2a => 15-keto-PGF2a
   catalyst: Hpgd (species_33)
28. id5d8d94ec (biochemical reaction): PGH2 => PGF2a
   catalyst: PGFS
   rhea 28215, PMID 26139350
29. c6ec2 (biochemical reaction): Arachidonic acid => 11R-HETE
   catalysts: cb047, aafa2
   rhea 50853, PMID 18761324
30. a9c10: PGD2 => DP1
   PMID 26139350
31. id7dfb4eb4 (biochemical reaction): Arachidonic acid => 15(R)-HETE
   catalyst: c2d3a
   PMID 18761324
32. ida04af1f (biochemical reaction): PGH2 => 12S-HHTrE
   catalyst: Tbxas1
   rhea 48645
33. idd10f2fb0 (biochemical reaction): PGA2 => 15-deoxy-PGA2
34. id5a3a58a1 (biochemical reaction): PGH2 => TXA2
   catalyst: Tbxas1
   rhea 17138, PMID 26139350
35. id183c3ff1 (biochemical reaction): PGE2 => 15-keto-PGE2
   catalyst: Hpgd (species_78)
   rhea 11877, PMID 26139350
36. idf7c49bb7 (biochemical reaction): 15-keto-PGE2 => 13,14-dihydro-
15-keto-PGE2
   catalyst: cb0c8
   rhea 11914
37. iddd37785f: Dinor-PGD2 => Tetranor-PGD2
   catalyst: f76c0
38. b32aa: 15-deoxy-delta-12-PGD2 => PPAR gamma
   PMID 26139350
39. idc3b35599 (biochemical reaction): PGF2a => 20-hydroxy-PGF2a
   catalyst: f5f4f
40. ida9533e87 (biochemical reaction): 15-keto-PGD2 => 13,14-dihydro-
15-keto-PGD2
   catalyst: cb0c8
41. id9de1618e (biochemical reaction): PGE2 => 20-hydroxy-PGE2
   catalyst: f5f4f
   rhea 52489
42. idd015d400 (biochemical reaction): TXB2 => 11-dehydro-TXB2
   catalyst: Txdh
   rhea 52313
43. id963d96f2 (biochemical reaction): 15-keto-PGF2a => 13,14-dihydro-
15-keto-PGF2a
44. idae2687e4 (biochemical reaction): PGD2 => 20-hydroxy-PGD2
   catalyst: f5f4f
45. id3d54aa11: PGF2a => Dinor-PGF2a
   catalyst: f76c0
46. id78fe73b6 (biochemical reaction): PGD2 => PGJ2
   rhea 50557
47. id2a7ff5f8 (biochemical reaction): 6-keto-PGF1alpha => 6-keto-PGE1
48. id52bb3434: Dinor-PGE2 => Tetranor-PGE2
   catalyst: f76c0
49. a6af9: TXA2 => TP
   PMID 26139350
50. bdd19 (biochemical reaction): Arachidonic acid => PGG2
   catalyst: cb047
   rhea 42597

This is WP4347 (SBML model, repository egonw/lipidmaps-wp-curation).

Publication: PMID 20923771

This pathway is inspired by the Lipidmaps>Eicosanoids Pathway expended pathway display [https://lipidmaps.org/pathway/pathways_maps] and extended with the top left side of Figure 1 from Dennis and Norris (2015 [https://www.ncbi.nlm.nih.gov/pubmed/26139350]). Eicosanoids are a large group of compounds metabolised from arachidonic acid (AA), either via cyclooxygenases (COX)[https://www.wikipathways.org/index.php/Pathway:WP4347], lipooxygenases(LOX)[https://www.wikipathways.org/index.php/Pathway:WP4348], or cytochrome P450 monooxygenases (CYP)[https://www.wikipathways.org/index.php/Pathway:WP4349]. This pathway visualises the first route, via COX, where additonal colours have been used to visualise which conversions are being performed by the same enzymes. Green and orange boxes represent receptors, where the orange colour depicts peroxisome-proliferator activating receptors (PPARs) potentially activated by the eicosanoids.
[STIMULATION:d64e5] Invalid interaction type. [STIMULATION:id6d6fe4f2] Invalid interaction type. [STIMULATION:e8231] Invalid interaction type. [STIMULATION:ca4ec] Invalid interaction type. [STIMULATION:a9c10] Invalid interaction type. [STIMULATION:ff048] Invalid interaction type. [STIMULATION:b0079] Invalid interaction type. [STIMULATION:b32aa] Invalid interaction type. [STIMULATION:idbc642d05] Invalid interaction type. [STIMULATION:a6af9] Invalid interaction type. [-:-] Miriam data (PUBMED: 18761324) for id7dfb4eb4 already exists. Ignoring... [UnknownPositiveInfluenceReaction:id52bb3434] Reaction should contain only one reactant and one product. [-:-] Miriam data (PUBMED: 26139350) for id183c3ff1 already exists. Ignoring... [UnknownPositiveInfluenceReaction:iddd37785f] Reaction should contain only one reactant and one product. [UnknownPositiveInfluenceReaction:id17493fc8] Reaction should contain only one reactant and one product. [UnknownPositiveInfluenceReaction:id1fb88c8e] Reaction should contain only one reactant and one product. [-:-] Miriam data (PUBMED: 26139350) for id5a3a58a1 already exists. Ignoring... [UnknownPositiveInfluenceReaction:id3d54aa11] Reaction should contain only one reactant and one product. [-:-] Miriam data (PUBMED: 18761324) for c5e68 already exists. Ignoring... [UnknownPositiveInfluenceReaction:idb5178a6] Reaction should contain only one reactant and one product. [Complex:f727c] Empty element is invalid [Complex:f2bee] Empty element is invalid [Complex:cb508] Empty element is invalid [Complex:b7ef2] Empty element is invalid [Complex:bb972] Empty element is invalid [Complex:e0e59] Empty element is invalid